An enzyme

## Reaction
* The enzyme cleaves angiotensin-converting enzyme 2 (EC 3.4.17.23) and cleaves influenzea A and B virus and coronavirus spike glycoproteins at arginine residues.

This enzyme is transmembrane protease serine 2.
EC 3.4.21.122
Class: Hydrolases > Acting on peptide bonds (peptidases) > Serine endopeptidases
Also called: TMPRSS2 (gene name); epitheliasin

## Comment
* The enzyme, present in mammalia, cleaves and inactivates EC 3.4.17.23, angiotensin-converting enzyme 2 (ACE2), at arginine residues in the region R697 to R716, which enhances influenza and coronavirus uptake [7]. The enzyme also cleaves and activates influenza and coronavirus spike glycoproteins and thus facilitates virus-cell membrane fusions. The cleavage of SARS-COV2 spike glycoprotein occurs between the S2 and S2' site at SKPSKR/SFIEDL, while the cleavage of MERS-COV glycoprotein occurs at GSRSAR/SAIEDL.

## Orthologs
* transmembrane protease serine 2 (TMPRSS2, K09633): human TMPRSS2

## History
* EC 3.4.21.122 created 2020

## References
* Jacquinet E et al. Cloning, genomic organization, chromosomal assignment and expression of a novel mosaic serine proteinase: epitheliasin. FEBS Lett 468:93-100 (2000) PMID:10683448
* Jacquinet E et al. Cloning and characterization of the cDNA and gene for human epitheliasin. Eur J Biochem 268:2687-99 (2001) PMID:11322890
* Bottcher-Friebertshauser E et al. Cleavage of influenza virus hemagglutinin by airway proteases TMPRSS2 and HAT differs in subcellular localization and susceptibility to protease inhibitors. J Virol 84:5605-14 (2010) PMID:20237084
* Bertram S et al. Cleavage and activation of the severe acute respiratory syndrome coronavirus spike protein by human airway trypsin-like protease. J Virol 85:13363-72 (2011) PMID:21994442
* Bertram S et al. TMPRSS2 activates the human coronavirus 229E for cathepsin-independent host cell entry and is expressed in viral target cells in the respiratory epithelium. J Virol 87:6150-60 (2013) PMID:23536651
* Abe M et al. TMPRSS2 is an activating protease for respiratory parainfluenza viruses. J Virol 87:11930-5 (2013) PMID:23966399
* Heurich A et al. TMPRSS2 and ADAM17 cleave ACE2 differentially and only proteolysis by TMPRSS2 augments entry driven by the severe acute respiratory syndrome coronavirus spike protein. J Virol 88:1293-307 (2014) PMID:24227843
* Limburg H et al. TMPRSS2 Is the Major Activating Protease of Influenza A Virus in Primary Human Airway Cells and Influenza B Virus in Human Type II Pneumocytes. J Virol 93:e00649-19 (2019) PMID:31391268
* Bestle D et al. TMPRSS2 and furin are both essential for proteolytic activation of SARS-CoV-2 in human airway cells. Life Sci Alliance 3:e202000786 (2020) PMID:32703818
